# citrate synthase (Citrate synthase monomer, gltA, UniProt P0ABH7)

Organism: Escherichia coli K-12
Copies in the complex: 6

## Reactions catalysed
Oxalacetic acid + Water + Acetyl-CoA => Citric acid + Coenzyme A + Hydrogen Ion